Complex: ASXL1-ESR1 complex
Species: Homo sapiens
Database: CORUM
Description: Formation of the ASXL1-ESR1 complex is ligand-dependent.
Functions: nucleus
Drugs: Using coimmuno-preciptitation and GST-pulldown experiments, it was shown that estradiol (E2) increases the formation of the ASXL1-ESR1 complex (PMID: 16606617).
Cell line: MCF-7 cells
Purification: two hybrid; coimmunoprecipitation; gst pull down
Reference: PMID 16606617

Subunits (2):
- ASXL1 (ASXL transcriptional regulator 1): Polycomb group protein ASXL1
- ESR1 (estrogen receptor 1): Estrogen receptor
